Organism: Saccharomyces cerevisiae S288C
EC: 2.5.1.54
General function: Involved in catalytic activity
Specific function: Stereospecific condensation of phosphoenolpyruvate (PEP) and D-erythrose-4-phosphate (E4P) giving rise to 3-deoxy-D- arabino-heptulosonate-7-phosphate (DAHP)

Reactions
D-Erythrose 4-phosphate + Phosphoenolpyruvic acid + water => phosphate + 7-phospho-2-dehydro-3-deoxy-D-arabino-heptonic acid

Pathways
Phenylalanine, tyrosine and tryptophan biosynthesis (ec00400)

Metabolites
7-phospho-2-dehydro-3-deoxy-D-arabino-heptonic acid; D-Erythrose 4-phosphate; Phosphoenolpyruvic acid; water; phosphate

Gene Ontology
Function: transferase activity, transferring alkyl or aryl (other than methyl) groups; 3-deoxy-7-phosphoheptulonate synthase activity; catalytic activity; transferase activity
Process: cellular amino acid and derivative metabolic process; cellular amino acid metabolic process; cellular amino acid biosynthetic process; aromatic amino acid family biosynthetic process; metabolic process; biosynthetic process; cellular metabolic process

References
PMID 1348717, PMID 8256522, PMID 7813418, PMID 8366040, PMID 14562106, PMID 18407956, PMID 12540830

Protein: Phospho-2-dehydro-3-deoxyheptonate aldolase, tyrosine-inhibited (ARO4, YBR249C, UniProt P32449); also called 3-deoxy-D-arabino-heptulosonate 7-phosphate synthase, DAHP synthase, Phospho-2-keto-3-deoxyheptonate aldolase